Possible Homo sapiens genes, matched automatically to the figure's text: ALK, STAT3, CDK6, CDK4

Caption: Cellular senescence pathway activated by NPM-ALK. NPM-ALK promotes oncogenic-induced senescence through de-methylation of p16INK4a promoter performed by Jmjd3. Multiple mechanisms participate in p16INK4a activation, including signal transducer and activator of transcription 3 (STAT3). Then p16INK4a inhibits cyclin-dependent kinase 4 and 6 (CDK4/CDK6) allowing for retinoblastoma (RB) to induce cellular senescence and cell cycle arrest.
Paper: The Role of Oncogenic Tyrosine Kinase NPM-ALK in Genomic Instability. Cosimo Lobello, et al. Cancers (Basel). 2018 Mar;10(3):64. PMC5876639, F2
Pathway figure: Cellular senescence pathway activated by NPM-ALK
